MNXR178604: RXNQT-4236.c

Reaction: H(+) + dotriacontanal = hentriacontane + carbon monoxide(1+)
Mass and charge balanced.
Compounds:
- H(+) (MNXM1; mnx:PROTON), H, charge 1, SMILES [H+]
- dotriacontanal (MNXM51572; chebi:84950), C32H64O, charge 0, SMILES CCCCCCCCCCCCCCCCCCCCCCCCCCCCCCCC=O
- hentriacontane (MNXM724797; chebi:5659), C31H64, charge 0, SMILES CCCCCCCCCCCCCCCCCCCCCCCCCCCCCCC
- carbon monoxide(1+) (MNXM726638; chebi:58072), CHO, charge 1, SMILES [H]C#[O+]

The same reaction in each source database:
- ModelSEED rxn28931 (RXNQT-4236.c): H+ + dotriacontanal = CO + Hentriacontane
